Tissue regeneration enabled by il11ra Drer
Organism: Danio rerio
Type: Gene Ontology causal activity model
Gene products: il11ra

Activities:
1. activity of il11ra [mutant phenotype: PMID 34516874]
   is causally upstream of or within fin regeneration [mutant phenotype: PMID 34516874]

2. activity of il11ra [mutant phenotype: PMID 34516874]
   is causally upstream of or within cardiac muscle tissue regeneration [mutant phenotype: PMID 34516874]